Setdb1: innate immunity interactions
Curated in InnateDB. Organism: Mus musculus.

Dmc1 interacts with Setdb1 (physical association; Dmc1 dna). chromatin immunoprecipitation assay, fibroblast, embryonic fibroblast cell line, PMID 21085687
Paqr6 interacts with Setdb1 (physical association; Paqr6 dna). chromatin immunoprecipitation assay, fibroblast, embryonic fibroblast cell line, PMID 21085687
Setdb1 interacts with Pias1 (physical association). two hybrid, PMID 14611647
Setdb1 interacts with Rims3 (physical association; Rims3 dna). chromatin immunoprecipitation assay, fibroblast, embryonic fibroblast cell line, PMID 21085687
Setdb1 interacts with Sufu (physical association). two hybrid, PMID 14611647